Phosphatidylinositol 3-kinase (PI3K) pathway activation
Clinical development of phosphatidylinositol 3-kinase inhibitors for cancer treatment. Irene Brana, et al. BMC Med. 2012;10:161-161. PMC3552942, F1

Phosphatidylinositol 3-kinase (PI3K) pathway activation. Tyrosine kinase receptors (TKR) can interact with several PI3K isoforms. RAS proteins can activate PI3Kα and γ isoforms. In addition certain RAS proteins can activate PI3Kδ isoform. G protein-coupled receptors (GPCR) preferentially interact with the PI3Kβ or γ isoforms. Once activated by any of these mechanisms, PI3K interacts with the lipid membrane phosphorylating phosphatidylinositol 4,5-bisphosphate (PIP2) generating phosphatidylinositol 3,4,5-trisphosphate (PIP3). PTEN (phosphatase and tensin homologue deleted on chromosome 10) converts PIP3 into PIP2, regulating the final amount of PIP3 generated. PIP3 triggers a signaling cascade through the activation of AKT, phosphoinositide-dependent protein kinase 1 (PDK1) and their downstream effectors. G = G protein G; p110 = PI3K catalytic subunit; p85 = class IA PI3K regulatory subunit; p87 = class IB PI3K regulatory subunit; p101 = class IB regulatory subunit.

Automatic matches of the figure's words to Mus musculus gene names (unchecked): ras, Pten, Pdk1
